# methoxylated aromatic compound---corrinoid protein Co-methyltransferase
EC 2.1.1.382
Class: Transferases > Transferring one-carbon groups > Methyltransferases
Systematic name: methoxylated aromatic compound:cobamide Co-methyltransferase
Also called: mtoB (gene name); mtvB (gene name); vdmB (gene name)

[Reaction]
- a methoxylated aromatic compound + a [Co(I) methoxylated-aromatic-compound-specific corrinoid protein] = a [methyl-Co(III) methoxylated-aromatic-compound-specific corrinoid protein] + a phenol

[Reactions in KEGG]
- Vanillate + Cob(I)alamin <=> 3,4-Dihydroxybenzoate + Methylcobalamin (R07668)

[Substrates]
- methoxylated aromatic compound; [Co(I) methoxylated-aromatic-compound-specific corrinoid protein]

[Products]
- [methyl-Co(III) methoxylated-aromatic-compound-specific corrinoid protein]; phenol

[Pathways]
- Aminobenzoate degradation (map00627)
- Microbial metabolism in diverse environments (map01120)

[Comment]
- This entry stands for a family of enzymes that have been characterized from acetogenic bacteria and archaeal species. Different members of this family have different substrate specificity. In the methanogenic archaeon Methermicoccus shengliensis the enzyme participates in methanogenesis from methoxylated aromatic compounds, while in acetogenic bacteria and in non-methanogenic archaea it participates in methoxydotrophic growth. Most of the enzymes have a wide specificity and were shown to act on a large number of methoxylated aromatic compounds, carrying a methoxy group at positions 2, 3 or 4 of the aromatic ring. Methylation of the corrinoid protein requires the central cobalt to be in the Co(I) state; during methylation the cobalt is oxidized to the Co(III) state.

[Orthologs]
- methoxylated aromatic compound---corrinoid protein Co-methyltransferase (mtvB, mtoB, K25916)

[History]
- EC 2.1.1.382 created 2022

[References]
- Kaufmann F et al. O-demethylase from Acetobacterium dehalogenans--substrate specificity and function of the participating proteins. Eur J Biochem 253:706-11 (1998) PMID:9654069
- Engelmann T et al. Isolation and characterization of a veratrol:corrinoid protein methyl transferase from Acetobacterium dehalogenans. Arch Microbiol 175:376-83 (2001) PMID:11409548
- Naidu D and Ragsdale SW. Characterization of a three-component vanillate O-demethylase from Moorella thermoacetica. J Bacteriol 183:3276-81 (2001) PMID:11344134
- Pierce E et al. The complete genome sequence of Moorella thermoacetica (f. Clostridium thermoaceticum). Environ Microbiol 10:2550-73 (2008) PMID:18631365
- Kurth JM et al. Methanogenic archaea use a bacteria-like methyltransferase system to demethoxylate aromatic compounds. ISME J 15:3549-3565 (2021) PMID:34145392
- Welte CU et al. A novel methoxydotrophic metabolism discovered in the hyperthermophilic archaeon Archaeoglobus fulgidus. Environ Microbiol 23:4017-4033 (2021) PMID:33913565
